# SFN
Organism: Homo sapiens
Identifier: P31947
Protein name: 14-3-3 protein sigma

Regulation collected from pathway and interaction resources:
AKT1 (RAC-alpha serine/threonine-protein kinase) activates SFN [ACSN, Wang; PMID 10722653, 10949026, 11715018, 11756412, 11923280, 15169778, 15808505, 16697215, 17052453, 17680028, 18372248, 18570873, 18636226, 20138985, 20214616, 20398329, 20832730, 9812896]
TP53 (Cellular tumor antigen p53) activates SFN [ACSN, HINT, IntAct, Lit-BM-17, SPIKE, Wang; PMID 20066118, 20182602, 20457558, 21340684, 6396087, 14517281, 20206173, 21625211, 28640363, 32501690, 11896572, 17546054, 18431400]
RAF1 (RAF proto-oncogene serine/threonine-protein kinase) activates SFN [HINT, IntAct, Lit-BM-17, SPIKE, Wang; PMID 20679480, 23808890, 25852190, 26578655, 37252362, 37676236, 11697890, 15778465, 35044719, 36931259, 16041367, 16093354]
ABL1 (Tyrosine-protein kinase ABL1) acts on SFN [HPRD, IntAct, PhosphoPoint, SPIKE; PMID 15696159, 36931259, 17145710]
BRAF (Serine/threonine-protein kinase B-raf) activates SFN [IntAct, SPIKE, Wang; PMID 15778465, 35512704, 36931259]
MARK3 (MAP/microtubule affinity-regulating kinase 3) acts on SFN [HPRD, IntAct, PhosphoPoint, SPIKE; PMID 16189514, 15778465, 36931259]
YWHAZ (14-3-3 protein zeta/delta) activates SFN [HINT, InnateDB, IntAct, SPIKE, Wang; PMID 15161933, 33961781, 23840115]
CDK1 (Cyclin-dependent kinase 1) acts on SFN [HPRD, PhosphoPoint, SPIKE, Wang; PMID 10524633, 16189514]
MAP3K5 (Mitogen-activated protein kinase kinase kinase 5) acts on SFN [HPRD, PhosphoPoint, SPIKE; PMID 15023544, 17145710]
PIN1 (Peptidyl-prolyl cis-trans isomerase NIMA-interacting 1) inhibits SFN [HINT, Wang; PMID 34047554, 37350830]
PLK4 (Serine/threonine-protein kinase PLK4) acts on SFN [HPRD, InnateDB, IntAct, PhosphoPoint, SPIKE; PMID 16189514, 36931259]
TRIM25 (E3 ubiquitin/ISG15 ligase TRIM25) inhibits (majority of sources) or activates SFN [HPRD, SIGNOR, SPIKE, Wang; PMID 12075357, 16189514]
YWHAG (14-3-3 protein gamma) activates SFN [DOMINO, HPRD, IntAct, SPIKE, Wang; PMID 15778465, 15324660]
BCR (Breakpoint cluster region protein) acts on SFN [HPRD, PhosphoPoint; PMID 16045749]
MAPK10 (Mitogen-activated protein kinase 10) inhibits SFN [ACSN, SIGNOR, iPTMnet; PMID 15071501]
MAPK8 (Mitogen-activated protein kinase 8) inhibits SFN [ACSN, Kinexus, PhosphoNetworks, PhosphoSite, SIGNOR, iPTMnet, phosphoELM; PMID 15071501]
MAPK9 (Mitogen-activated protein kinase 9) inhibits SFN [ACSN, SIGNOR, iPTMnet; PMID 15071501]
MST1R (Macrophage-stimulating protein receptor) acts on SFN [CancerCellMap, Cui2007, HPRD, NetPath, PhosphoPoint, Wang; PMID 12919677]
YWHAE (14-3-3 protein epsilon) activates SFN [IntAct, Wang; PMID 36931259]
YWHAQ (14-3-3 protein theta) activates SFN [InnateDB, Wang; PMID 21827211]
Signalling regulators without a cited paper, each acts on SFN: ATM [SPIKE]
Signalling regulators without a cited paper, each activates SFN: CSNK1A1, CSNK1D, CSNK1E, CSNK1G1, CSNK1G2, CSNK1G3, EP300, HRAS, KRAS, KSR1, NRAS, PPP2CA, PPP2R1A, PPP2R2A, PRKCA, SMURF1, TP73, YWHAB, YWHAH, ZNF385A [Wang]
Signalling regulators without a cited paper, each inhibits SFN: MAPK1, MAPK3, PPP2R2B [Wang]
TP53 (Cellular tumor antigen p53) induces transcription of SFN [DoRothEA-A, DoRothEA-reviews, ExTRI, HTRI, HTRIdb, KEGG, RegNetwork, TRED, TRRUST, DoRothEA confidence A; PMID 10101800, 12447694, 12640112, 17361185, 17404570, 18281511, 22427654]
TP63 (Tumor protein 63) induces transcription of SFN [ARACNe-GTEx, DoRothEA-A, ExTRI, HTRI, HTRIdb, JASPAR, NTNU.Curated, ReMap, DoRothEA confidence A; PMID 12640112, 17404570]
CTNNB1 (Catenin beta-1) induces transcription of SFN [TFactS; PMID 12782598]
ESR2 (Estrogen receptor beta) regulates transcription of SFN [PAZAR; PMID 21235772]
YAP1 (Transcriptional coactivator YAP1) induces transcription of SFN [IntAct; PMID 25670079]
Small molecules without a cited paper, each acts on SFN: 5291 [CancerDrugsDB]
Phosphorylation at Ser186 by MAPK8 [KEA, PhosphoNetworks, PhosphoSite, SIGNOR, phosphoELM; PMID 15071501]; MAPK9 [SIGNOR; PMID 15071501]; MAPK10 [SIGNOR; PMID 15071501]
Binding partners, no direction known: ABLIM1 [IntAct, SPIKE; PMID 15778465, 36931259]; ARAF [HINT, IntAct, SPIKE; PMID 25852190, 15778465, 36931259]; ARHGEF16 [IntAct, SPIKE; PMID 15778465, 36931259]; BAD [HINT, HPRD, IntAct, Lit-BM-17, SPIKE; PMID 11697890, 20005908, 20179209, 33961781, 36931259, 16189514, 21988832]; BAX [HPRD, SPIKE; PMID 11574543]; CDC25B [DOMINO, HINT, HPRD, IntAct, SPIKE; PMID 15173315, 16672277, 36931259]; CDKN1B [HINT, InnateDB; PMID 14504289]; CHST1 [HPRD, SPIKE; PMID 16189514]; COP1 [HINT, IntAct; PMID 20843328, 21625211]; EGFR [HINT, HPRD, InnateDB, IntAct, Lit-BM-17, SPIKE; PMID 15657067, 16799092, 24658140, 25402006, 31980649, 24189400, 17145710]; EIF2S1 [HPRD, Lit-BM-17; PMID 17361185]; EIF4B [HPRD, Lit-BM-17; PMID 17361185]; ENTREP1 [HPRD, SPIKE; PMID 16189514]; FOXO1 [HINT, Wang; PMID 31308176, 37252362]; GAN [IntAct, SPIKE; PMID 15778465, 36931259]; GPRIN2 [HPRD, SPIKE; PMID 16189514, 15778465]; HDAC4 [HINT, IntAct, Lit-BM-17, SPIKE; PMID 16767219, 23752268, 15778465, 36931259]; HDAC5 [HINT, HPRD, Lit-BM-17; PMID 15367659, 15923258, 23752268]; HDAC7 [HINT, IntAct, SPIKE; PMID 18339811, 23752268, 15778465]; HNRNPD [DOMINO, HPRD, IntAct, SPIKE; PMID 16902409, 17145710]; KCNK9 [HINT, HPRD; PMID 12433946, 23601647, 30025189]; KIAA0408 [HPRD, SPIKE; PMID 16189514]; KIAA0930 [IntAct, SPIKE; PMID 15778465, 36931259]; KLC2 [IntAct, SPIKE; PMID 15778465, 36931259]; LRRK2 [HINT, IntAct; PMID 24510904, 28202711]; MAP3K2 [IntAct, SPIKE; PMID 15778465, 36931259]; MDM4 [HINT, HPRD, SPIKE; PMID 16511572, 35286747]; NR3C1 [HPRD, SPIKE; PMID 12730237, 16189514]; NTAQ1 [HPRD, HuRI, IntAct, SPIKE; PMID 16189514, 32296183, 17145710]; PAK4 [IntAct, SPIKE; PMID 15778465, 36931259]
Binding partners, no direction known: PKP2 [IntAct, SPIKE; PMID 15778465, 36931259]; PLEKHF2 [HPRD, SPIKE; PMID 16189514]; PPFIBP1 [IntAct, SPIKE; PMID 15778465, 36931259]; REPS2 [DOMINO, Lit-BM-17; PMID 18647389]; RND3 [HINT, SPIKE; PMID 36926879, 37130519, 15778465]; SAMD4A [IntAct, SPIKE; PMID 15778465, 36931259]; SFN [DOMINO, HINT, HuRI, IntAct, Lit-BM-17; PMID 15778465, 15731107, 15857576, 26103986, 26537010, 26578655, 28089448, 28931924, 29722962, 31308176, 32142251, 32294469, 32633081, 34427424, 35286747, 37797010, 32296183, 36931259]; SHROOM3 [HINT, SPIKE; PMID 29476007, 15778465]; SRSF10 [IntAct, SPIKE; PMID 15778465, 36931259]; TBL3 [HPRD, SPIKE; PMID 16189514]; TNK1 [IntAct, SPIKE; PMID 15778465, 36931259]; TSC2 [HPRD, SPIKE; PMID 12364343, 12438239]; USP8 [HINT, IntAct, SPIKE; PMID 37252362, 15778465, 36931259]; WEE1 [IntAct, SPIKE; PMID 15778465, 36931259]; ZFP36 [HPRD, SPIKE; PMID 11886850, 16189514]

Intercellular roles and location: ecm, extracellular, intracellular, secreted
NetPath pathways: Alpha6 Beta4 Integrin